PDGFA-DT (Homo sapiens): relations recorded in Comparative Toxicogenomics Database

PDGFA-DT is affected by 17beta-estradiol [PMID 31614463]; 4,4'-sulfonyldiphenol [PMID 31601247]; bisphenol A [PMID 31715268]; butanal [PMID 26079696]; cisplatin [PMID 27392435]; fulvestrant [PMID 31601247]; pentanal [PMID 26079696]; sodium arsenite [PMID 29301061]; triclosan [PMID 30510588].